Molybdopterin biosynthesis in Pseudomonas aeruginosa (strain UCBPP-PA14)

Class: Cofactor biosynthesis

Member: Cyclic pyranopterin monophosphate synthase, gene moaC (PA14_13230), UniProt Q02S84, EC 4.6.1.17
  (8S)-3',8-cyclo-7,8-dihydroguanosine 5'-triphosphate = cyclic pyranopterin phosphate + diphosphate [RHEA:49580]
  Function: Catalyzes the conversion of (8S)-3',8-cyclo-7,8-dihydroguanosine 5'-triphosphate to cyclic pyranopterin monophosphate (cPMP).
  Evidence for the pathway: by sequence model
